magnesium dechelatase
Rhea reaction RHEA:52792

Enzyme classification: EC 4.99.1.10, magnesium dechelatase
Equation: chlorophyllide a + 2 H(+) = pheophorbide a + Mg(2+)
Left side:
- chlorophyllide a [chlorophyllide a(2−)]: CHEBI:83348; formula C35H32MgN4O5, charge -2; SMILES C=Cc1c(C)c2n3c1=CC1=[N+]4C(=Cc5c(C)c6c7n5[Mg-2]34[N+]3=C(C=2)[C@@H](C)[C@H](CCC(=O)[O-])C3=C7[C-](C(=O)OC)C6=O)C(CC)=C1C
- 2 x H(+) [hydron]: CHEBI:15378; formula H, charge 1; SMILES [H+]
Right side:
- pheophorbide a [pheophorbide a(2−)]: CHEBI:58687; formula C35H34N4O5, charge -2; SMILES C=Cc1c(C)c2cc3nc(c4c5[nH]c(cc6nc(cc1[nH]2)C(C)=C6CC)c(C)c5C(=O)[C-]4C(=O)OC)[C@@H](CCC(=O)[O-])[C@@H]3C
- Mg(2+) [magnesium(2+)]: CHEBI:18420; formula Mg, charge 2; SMILES [Mg+2]
Reaction SMILES (left to right): C=CC1=C(C)/C2=C/C3=[N+]4C(=C5C6=C(C(=O)[C-]5C(=O)OC)/C(C)=C5/C=C7/C(CC)=C(C)C8=[N+]7[Mg-2]4(N65)N2/C1=C\8)[C@@H](CCC(=O)[O-])[C@@H]3C.[H+].[H+]>>C=CC1=C(C)/C2=C/C3=N/C(=C4\C5=C(C(=O)[C-]4C(=O)OC)/C(C)=C(/C=C4\N=C(/C=C/1N2)C(C)=C4CC)N5)[C@@H](CCC(=O)[O-])[C@@H]3C.[Mg+2]
Status: approved, chemically balanced.
Cross-references: MetaCyc RXN-7739; KEGG R09033

Enzymes curated in Swiss-Prot (1 proteins, 1 organisms):
- Arabidopsis thaliana (Mouse-ear cress): SGRL, Magnesium dechelatase SGRL, chloroplastic (Q94AQ9; experimental; PMID:27604697)

Literature: PMID:15154496, PMID:11204197, PMID:15890522, PMID:27604697
